Glycolysis in Wickerhamomyces ciferrii (Yeast) (Pichia ciferrii)

Class: Carbohydrate degradation

Sub-pathway: pyruvate from D-glyceraldehyde 3-phosphate
Step 1 of 5: Glyceraldehyde-3-phosphate dehydrogenase, gene GPD, UniProt Q9UVC0, EC 1.2.1.12
  D-glyceraldehyde 3-phosphate + phosphate + NAD(+) = (2R)-3-phospho-glyceroyl phosphate + NADH + H(+) [RHEA:10300]
  Location: Cytoplasm
